MiR-378a-3p acts as a tumor suppressor in gastric cancer via directly targeting RAB31 and inhibiting the Hedgehog pathway proteins GLI1/2
MiR-378a-3p acts as a tumor suppressor in gastric cancer via directly targeting RAB31 and inhibiting the Hedgehog pathway proteins GLI1/2. Xinxin Xu, et al. Cancer Biol Med. 2022 Dec 15;19(12):1662-1682. PMC9755959, F8

Schematic of the mechanism through which miR-378a-3p acts as a tumor suppressor in GC. MiR-378a-3p inhibits proliferation, invasion, and migration, and promotes apoptosis of GC cells by directly targeting the 3′-UTR of RAB31 mRNA. In addition, miR-378a-3p inhibits GC stemness by downregulating GLI1/2, a key molecule in the classical hedgehog signaling pathway. This inhibitory effect may be mediated by RAB31.

Automatic matches of the figure's words to Homo sapiens gene names (unchecked): SMO, SHH, RAB31, SUFU, GLI2, GLI1, PTCH1
Automatic matches of the figure's words to Mus musculus gene names (unchecked): Smo, Shh, Rab31, Sufu, Gli2, Gli1, Ptch1
